# C1x-C8x:*-*:C1x+C5x-C8x+C8y; C1x-C8x:*-*:C1x+N1x-C8x+N4x
KEGG reaction class RC00072 (atom-type changes at the reaction centre, the different atoms and the matched atoms)

## Substrate-product pairs
* Uracil / 5,6-Dihydrouracil

## Reactions
* 5,6-Dihydrouracil + Oxygen <=> Uracil + Hydrogen peroxide (R00975)
* 5,6-Dihydrouracil + NAD+ <=> Uracil + NADH + H+ (R00977)
* 5,6-Dihydrouracil + NADP+ <=> Uracil + NADPH + H+ (R00978)

## Pathways
* Pyrimidine metabolism (rn00240)
* beta-Alanine metabolism (rn00410)
* Pantothenate and CoA biosynthesis (rn00770)
* Metabolic pathways (rn01100)

## Orthologs
* dihydropyrimidine dehydrogenase (NADP+) [EC:1.3.1.2] (K00207)
* dihydropyrimidine dehydrogenase (NAD+) subunit PreT [EC:1.3.1.1] (K17722)
* dihydropyrimidine dehydrogenase (NAD+) subunit PreA [EC:1.3.1.1] (K17723)
